MNXR197851: scytalone 7,8-hydro-lyase

Reaction: 1,3,8-trihydroxynaphthalene + H2O = Scytalone
Mass and charge balanced.
Compounds:
- 1,3,8-trihydroxynaphthalene (MNXM1371562; chebi:18393), C10H8O3, charge 0, SMILES OC1=CC2=C(C(O)=CC=C2)C(O)=C1
- H2O (WATER; mnx:WATER), H2O, charge 0, SMILES [H]O[H]
- Scytalone (MNXM2281; keggC:C00779), C10H10O4, charge 0, SMILES O=C1C[C@@H](O)CC2=CC(O)=CC(O)=C12
EC numbers: 4.2.1.94 (scytalone dehydratase)

The same reaction in each source database:
- KEGG R02907 (scytalone 7,8-hydro-lyase): Scytalone <=> 1,3,8-Naphthalenertriol + H2O
- Rhea 24396: scytalone = 1,3,8-trihydroxynaphthalene + H2O
- ModelSEED rxn02080 (Scytalone 7,8-hydro-lyase; R02907; scytalone 7,8-hydro-lyase; scytalone 7,8-hydro-lyase (1,3,8-trihydroxynaphthalene-forming); scytalone dehydratase): Scytalone = H2O + 1,3,8-Naphthalenertriol
